ZFYVE1 (zinc finger, FYVE domain containing 1)
Signalling relations curated in SPIKE. Organism: Homo sapiens.

Upstream: MYC inhibits (-) ZFYVE1 by transcription regulation. MYC putative target genes [Zeller 2006, PMID 17093053]
Interacts with: PI3P [PMID 11256955, 11739631, 18725538]; Omegasome [PMID 18725538, 20639694, 20713597]